Pathway figure: Mitochondrial pathways of electron flow resulting from the substrates and inhibitors used in this study
Paper: Oxygen Sensitivity of Mitochondrial Reactive Oxygen Species Generation Depends on Metabolic Conditions. David L. Hoffman, et al. J Biol Chem. 2009 Jun 12;284(24):16236-16245. PMC2713566, FIGURE 1
Automatic matches of the figure's words to Homo sapiens gene names (unchecked): FES, MAL, CIT

Caption: Mitochondrial pathways of electron flow resulting from the substrates and inhibitors used in this study. Substrates used were glutamate/malate (which generates NADH via the tricarboxylic acid cycle, feeding into complex I), succinate (which feeds electrons directly into complex II), and palmitoyl-carnitine (which feeds electrons into the ETC via acyl-CoA dehydrogenase as well as through the β-oxidation pathway). (For a more thorough explanation, refer to Ref. .) Inhibitors used were rotenone (which inhibits at the downstream Q binding site of complex I ()), malonate (a competitive inhibitor of complex II (, )), and antimycin A (a complex III inhibitor that prevents electron flow to the QI site of complex III, thus stabilizing QH˙ at the QO site (, )).
